Compound: 1,7-Dimethyluric acid
KEGG compound C16356

Properties:
  Formula: C7H8N4O3
  Exact mass: 196.0596
  Mol weight: 196.16

Reactions:
  1,7-Dimethylxanthine <=> 1,7-Dimethyluric acid (R07945, EC 1.14.14.1, 1.14.14.-)
  1,7-Dimethylxanthine + Oxygen + H2O <=> 1,7-Dimethyluric acid + Hydrogen peroxide (R07977, EC 1.17.3.2)

Pathways:
  Caffeine metabolism (map00232)
  Metabolic pathways (map01100)
  Biosynthesis of secondary metabolites (map01110)

Classification:
  Phytochemical compounds > Alkaloids > Others > Purine alkaloids

Cross-references:
  CAS: 33868-03-0
  PubChem: 47205664
  ChEBI: 68449
  J-GLOBAL: J308.550C
